MCM7 (minichromosome maintenance complex component 7)
Homo sapiens, PhosphoSitePlus regulatory sites

Protein type: DNA replication; EC 3.6.4.12; Motility/polarity/chemotaxis
UniProt: P33993

Modified sites with a known effect (5):
- S121 phosphorylation: RDPGMVRsPQNQYPA | domain MCM_N | function: molecular association, regulation; intracellular localization; phosphorylation | process: cell cycle regulation; signaling pathway regulation | protein binding: MCM5 (induced); CDC45L (induced); MCM3 (induced) | note: induces loading onto chromatin, induces activation of ATR/Chk1/CDK checkpoint pathway | PMID 23720738
- S365 phosphorylation: LVGGVDQsPRGMKIR | domain MCM | process: cell cycle regulation | PMID 23720738
- K449 dimethylation: CCIDEFDkMAEADRT | domain MCM | function: molecular association, regulation | protein binding: L3MBTL iso4 (induced) | PMID 23583077
- K449 monomethylation: CCIDEFDkMAEADRT | domain MCM | function: molecular association, regulation | protein binding: L3MBTL iso4 (induced) | PMID 23583077
- Y600 phosphorylation: WASKDATyTSARTLL | domain MCM_lid | function: molecular association, regulation | process: cell cycle regulation; carcinogenesis, induced; cell growth, induced | protein binding: MCM2 (induced); MCM5 (induced); MCM3 (induced) | other binding: DNA (induced) | note: enhances binding at DNA replication origins | PMID 23764002
